Pathway figure: Intracellular metabolic profiling of intermediates involved in the selected metabolic pathways in RS3
Paper: GREACE-assisted adaptive laboratory evolution in endpoint fermentation broth enhances lysine production by Escherichia coli. Xiaowei Wang, et al. Microb Cell Fact. 2019;18:106. PMC6560909, F5

Caption: Intracellular metabolic profiling of intermediates involved in the selected metabolic pathways in RS3. Metabolic modules are marked with color. The modules include The Embden–Meyerhof–Parnas Pathway (EMP), the pentose phosphate pathway (PPP), the tricarboxylic acid cycle (TCA left half and TCA right half), the aspartate family amino acids synthetic pathways (Aspartate family), the redox equivalents and GTP/ATP synthetic pathways (Redox and energy), and the polyamines synthetic pathway (Polyamines). Samples of 9 h fed-batch fermentation were applied for the metabolomics analysis. The arrows indicate the increase (arrow pointing upwards) or decrease (arrow pointing downwards) of metabolites in RS3 compared with MU-11, while the bars without arrow mean almost no change. The values were determined by dividing the LC–MS/MS peak areas of metabolites in RS3 by the corresponding peak areas of metabolites in MU-11. Data are the mean of independent triplicates
